Organism: Homo sapiens
Source: CollecTRI
Content: signed transcription factor to target gene interactions collected from curated and text-mined resources

Activated targets (1):
- JUN (Jun proto-oncogene, AP-1 transcription factor subunit): GOA; PMID 23077300

Transcription factor: TRIM21 (tripartite motif containing 21)
